Chlorpyrifos
Oryctolagus cuniculus, Comparative Toxicogenomics Database, MeSH D004390

Interactions in context:
- Chlorpyrifos inhibits the reaction [ABCG2 protein results in increased secretion of bisbenzimide ethoxide trihydrochloride] (PMID 27288731)
- tryptoquivaline inhibits the reaction [Chlorpyrifos inhibits the reaction [ABCG2 protein results in increased secretion of bisbenzimide ethoxide trihydrochloride]] (PMID 27288731)
